mutS to mutL operon
Bacillus subtilis 168, SubtiWiki

Genes in order:
1. mutS (BSU_17040): mismatch recognition protein
2. mutL (BSU_17050): DNA mismatch repair protein, sequence-unspecific endonuclease
